Pathway figure: IKK/IKBA/NFKB signaling pathway and the apoptosis proteins are regulated by the treatment of LSF in AB(1-42)-induced BV-2 cells
Paper: Lychee Seed Fraction Inhibits Aβ(1-42)-Induced Neuroinflammation in BV-2 Cells via NF-κB Signaling Pathway. Ya Zhao, et al. Front Pharmacol. 2018;9:380. PMC5925968, F10

Caption: The IKK/IκBα/NF-κB signaling pathway and the apoptosis proteins are regulated by the treatment of LSF in Aβ(1-42)-induced BV-2 cells.
